HOXC6 (Homo sapiens): relations recorded in Comparative Toxicogenomics Database
Pathway Commons computed the links between genes from records about chemicals. Many just mean that two genes share a chemical or a treatment in the cited papers.

HOXC6 has its expression controlled by ESR1 [PMID 25725483].
HOXC6 has its state changed by ADIPOQ [PMID 19081562, 25725483]; AKR1C3 [PMID 19010312, 20036328, 25725483]; BMP15 [PMID 22366471, 25725483]; BMP2 [PMID 23313114, 25725483]; CGA [PMID 19501113, 20378682, 22451503, 25725483]; CGB3 [PMID 8263139, 18191855, 19368227, 20130263, 22429990, 22461451 and 2 more]; CGB5 [PMID 8263139, 18191855, 19368227, 20130263, 22429990, 22461451 and 2 more]; CGB8 [PMID 8263139, 18191855, 19368227, 20130263, 22429990, 22461451 and 2 more]; COMT [PMID 15288375, 25725483]; CYP19A1 [PMID 9435150, 16024248, 16030167, 16054388, 16569475, 21259292 and 4 more]; CYP1A1 [PMID 25725483, 31374317]; CYP2C19 [PMID 9714305, 25725483]; ESR1 [PMID 16061840, 25725483]; ESRRA [PMID 20351196, 25725483]; FGF8 [PMID 25725483]; FGF9 [PMID 22798350, 25725483]; FSHB [PMID 8263139, 17028438, 18535249, 19081562, 19501113, 22067323 and 12 more]; GDF9 [PMID 22366471, 25725483]; HSD17B1 [PMID 16054388, 18855374, 25725483]; HSD17B12 [PMID 16166196, 17280614, 17641292, 25725483]; HSD17B2 [PMID 16054388, 25725483]; HSD17B4 [PMID 16054388, 25725483]; HSD17B7 [PMID 16054388, 25725483]; IGF1 [PMID 17656051, 19081562, 21239528, 21315524, 22798350, 23152920 and 2 more]; IGF2 [PMID 24055520, 25725483].
HOXC6 has its state changed by LHB [PMID 8263139, 19394185, 23433069, 25725483]; NAMPT [PMID 23315983, 25725483]; PRL [PMID 2943108, 12650681, 25725483]; SULT1E1 [PMID 25725483]; TGFB1 [PMID 18635743, 25725483]; TNF [PMID 16030167, 25725483].
HOXC6 is affected by 17beta-estradiol [PMID 25725483, 31614463]; 2-methylcholine [PMID 21179406]; Enterolactone [PMID 19167446]; N(alpha)-methyl-L-tryptophan [PMID 31054353]; Resveratrol [PMID 19167446]; aflatoxin B1 [PMID 20106945, 27153756]; all-trans-retinoic acid [PMID 21934132]; aristolochic acid A [PMID 33212167]; arsenite(3-) [PMID 23974009]; bisphenol A [PMID 16029874, 24465770, 25047013, 25725483]; cadmium atom [PMID 35301059]; cadmium dichloride [PMID 26472689]; cobalt dichloride [PMID 19376846]; coumestrol [PMID 19167446]; cyclosporin A [PMID 20106945]; cytarabine [PMID 21198554]; ethyl methanesulfonate [PMID 23649840]; formaldehyde [PMID 23649840]; geraniol [PMID 27683099]; levonorgestrel [PMID 19074003]; methyl methanesulfonate [PMID 23649840]; potassium chromate [PMID 22714537]; sulforaphane [PMID 31838189]; sunitinib [PMID 31533062]; testosterone undecanoate [PMID 19074003].
HOXC6 is affected by triclosan [PMID 30510588]; valproic acid [PMID 24896083, 28001369].
HOXC6 is in a complex with CREBBP; EP300; ESR1; KMT2C; NCOR1; POLR2A.